MNXR124029: TRANS-RXN0-480.cp

Reaction: L-selenocysteine [side 1] = L-selenocysteine [side 2]
Mass and charge balanced. Transport between compartments.

The same reaction in each source database:
- MetaCyc TRANS-RXN0-480: L-selenocysteine [outside] => L-selenocysteine [inside]
- ModelSEED rxn29220 (TRANS-RXN0-480.cp): Selenocysteine [outside] = Selenocysteine [inside]
